Organism: Homo sapiens

Regulation collected from pathway and interaction resources:
1. ATM (Serine-protein kinase ATM) acts on [this gene product] [SPIKE; PMID 17525332]

Target: C7orf57
Identifier: Q8NEG2
Protein name: Uncharacterized protein C7orf57